MNXR184272: 5-methyltetrahydrosarcinapterin:corrinoid/iron-sulfur protein Co-methyltransferase

Reaction: a [Co(I) methanol-specific corrinoid protein] + 5-methyltetrahydrosarcinapterin = 5,6,7,8-tetrahydrosarcinapterin + a [methyl-Co(III) corrinoid Fe-S protein]
Not balanced or not checked.
Compounds:
- a [Co(I) methanol-specific corrinoid protein] (MNXM12292; metacycM:MTAC), C54H79CoN14O9*2, charge 0, SMILES [*]N[C@@H](CC1=CNC=[N+]1[Co-4]123N4C5=C(C)C6=[N+]1C(=CC1=[N+]2C(=C(C)C2=[N+]3[C@@](C)([C@H]4[C@H](CC(N)=O)[C@@]5(C)CCC(=O)NC[C@@H](C)O)[C@@](C)(CC(N)=O)[C@@H]2CCC(N)=O)[C@@](C)(CC(N)=O)[C@@H]1CCC(N)=O)C(C)(C)[C@@H]6CCC(N)=O)C([*])=O
- 5-methyltetrahydrosarcinapterin (MNXM38238; chebi:64267), C36H50N7O19P, charge -4, SMILES C[C@@H]1NC2=C(C(=O)NC(N)=N2)N(C)[C@H]1[C@@H](C)NC1=CC=C(C[C@H](O)[C@H](O)[C@H](O)CO[C@H]2O[C@H](COP(=O)([O-])O[C@@H](CCC(=O)[O-])C(=O)N[C@@H](CCC(=O)[O-])C(=O)[O-])[C@@H](O)[C@H]2O)C=C1
- 5,6,7,8-tetrahydrosarcinapterin (MNXM1462; chebi:59924), C35H48N7O19P, charge -4, SMILES C[C@@H]1NC2=C(N[C@H]1[C@@H](C)NC1=CC=C(C[C@H](O)[C@H](O)[C@H](O)CO[C@H]3O[C@H](COP(=O)([O-])O[C@@H](CCC(=O)[O-])C(=O)N[C@@H](CCC(=O)[O-])C(=O)[O-])[C@@H](O)[C@H]3O)C=C1)C(=O)NC(N)=N2
- a [methyl-Co(III) corrinoid Fe-S protein] (MNXM8875; metacycM:Methylated-corrinoid-Fe-S-Proteins), C68H98CoN16O16P*2, charge 2, SMILES [*]N[C@@H](CC1=CNC=[NH+]1)C([*])=O.COC1=CC=C2C(=C1)[NH+]=CN2[C@H]1O[C@H](CO)[C@@H](OP(=O)([O-])O[C@H](C)CNC(=O)CC[C@@]2(C)C3=C(C)C4=[N+]5C(=CC6=[N+]7C(=C(C)C8=[N+]9[C@@](C)([C@@H]([C@@H]2CC(N)=O)N3[Co-2]579C)[C@@](C)(CC(N)=O)[C@@H]8CCC(N)=O)[C@@](C)(CC(N)=O)[C@@H]6CCC(N)=O)C(C)(C)[C@@H]4CCC(N)=O)[C@H]1O
EC numbers: 2.1.1.245 (5-methyltetrahydrosarcinapterin:corrinoid/iron-sulfur protein Co-methyltransferase)

The same reaction in each source database:
- ModelSEED rxn41845: tetrahydrosarcinapterin + Methylated-corrinoid-Fe-S-Proteins = H+ + 5-Methyl-H4SPT + MTAC
